7-Methylthioheptyl-desulfoglucosinolate
KEGG compound C21650

## Properties
  Formula: C15H29NO6S2
  Exact mass: 383.1436
  Mol weight: 383.53

## Reactions
  3'-Phosphoadenylyl sulfate + 7-Methylthioheptyl-desulfoglucosinolate <=> Adenosine 3',5'-bisphosphate + 7-Methylthioheptyl glucosinolate (R11887, EC 2.8.2.38)

## Pathways
  Glucosinolate biosynthesis (map00966)

## Classification
  Glycosides > S-glycosides

## Cross-references
  PubChem: 350078227
